Amnion
Organism: Homo sapiens
Source: UniProt tissue, tissue

Members (5):
- COL12A1, COL16A1, LGALS1, LGALS16, PLA2R1